il1rapl2 (ZFIN:ZDB-GENE-040219-5)
GO-CAM causal activity model. Organism: Danio rerio.

Other statements:
- il1rapl2 (located in membrane) [direct assay: PMID 25139857]